Itgb3
Organism: Mus musculus
Protein name: Integrin beta-3

Ligands in cell-cell communication lists:
1. Angptl3 (Angiopoietin-related protein 3): listed by Cain 2020, CellTalkDB, ConnectomeDB2025, NicheNet v1, OmniPath ligrecextra, Skelly 2018, Yuzwa 2016; inferred from the human pair; predicted; PMID 11877390
2. Fga (Fibrinogen alpha chain): listed by Cain 2020, CellTalkDB, ConnectomeDB2025, LIANA mouse consensus, NicheNet v1, OmniPath ligrecextra, Skelly 2018; predicted; PMID 11460491, 23551977, 10747940, 11011154
3. Adam15 (Disintegrin and metalloproteinase domain-containing protein 15): listed by Cain 2020, ConnectomeDB2025, LIANA mouse consensus, NicheNet v1, OmniPath ligrecextra, Skelly 2018; inferred from the human pair; stimulation; PMID 9516430, 9914169
4. Adam23 (Disintegrin and metalloproteinase domain-containing protein 23): listed by Cain 2020, ConnectomeDB2025, LIANA mouse consensus, NicheNet v1, OmniPath ligrecextra, Skelly 2018; inferred from the human pair; stimulation; PMID 10749942, 19549921
5. Fbn1 (Fibrillin-1): listed by Cain 2020, ConnectomeDB2025, LIANA mouse consensus, NicheNet v1, OmniPath ligrecextra, Skelly 2018; inferred from the human pair; predicted; PMID 12807887, 17158881, 20686071, 8617364
6. Icam4 (Intercellular adhesion molecule 4): listed by Cain 2020, ConnectomeDB2025, LIANA mouse consensus, NicheNet v1, OmniPath ligrecextra, Skelly 2018; inferred from the human pair; stimulation; PMID 15355350
7. Mfge8 (Lactadherin): listed by Cain 2020, CellTalkDB, ConnectomeDB2025, LIANA mouse consensus, OmniPath ligrecextra, Skelly 2018; inferred from the human pair; PMID 17620600, 27956229, 24441829
8. Nid1 (Nidogen-1): listed by Cain 2020, ConnectomeDB2025, LIANA mouse consensus, NicheNet v1, OmniPath ligrecextra, Skelly 2018; inferred from the human pair; predicted; PMID 7797588, 8831898, 9686320
9. Tgm2 (Protein-glutamine gamma-glutamyltransferase 2): listed by Baccin 2020, Cain 2020, ConnectomeDB2025, LIANA mouse consensus, OmniPath ligrecextra, Skelly 2018; inferred from the human pair; ecm ligand; curators' verdict: correct; PMID 10684262, 19643138
10. Fbln2 (Fibulin-2): listed by Cain 2020, ConnectomeDB2025, LIANA mouse consensus, OmniPath ligrecextra, Skelly 2018; PMID 10848816, 7543056
11. Fn1 (Fibronectin): listed by Cain 2020, ConnectomeDB2025, NicheNet v1, OmniPath ligrecextra, Skelly 2018; stimulation; PMID 15031111, 26631735, 28092265, 1694173, 8663002, 11423542, 9117344, 1532572, 27033701, 24658351, 11478883, 18480047, 17158881, 17015452, 31964886
12. Thbs1 (Thrombospondin-1): listed by Cain 2020, CellTalkDB, ConnectomeDB2025, NicheNet v1, Skelly 2018; inferred from the human pair; predicted; PMID 11102749, 9169439
13. Vtn (Vitronectin): listed by Cain 2020, ConnectomeDB2025, NicheNet v1, OmniPath ligrecextra, Skelly 2018; inferred from the human pair; stimulation; PMID 11331280, 1692034, 1693626, 16195248
14. Ccn1 (CCN family member 1): listed by Cain 2020, ConnectomeDB2025, OmniPath ligrecextra, Skelly 2018; inferred from the human pair; stimulation; PMID 11287419, 9446626
15. Col1a2 (Collagen alpha-2(I) chain): listed by Cain 2020, LIANA mouse consensus, OmniPath ligrecextra, Skelly 2018; stimulation; PMID 1693626
16. Cx3cl1 (Fractalkine): listed by CellTalkDB, ConnectomeDB2025, LIANA mouse consensus, NicheNet v1; inferred from the human pair; predicted; PMID 24789099, 23125415
17. Itgb3bp (Centromere protein R): listed by Cain 2020, LIANA mouse consensus, OmniPath ligrecextra, Skelly 2018; PMID 11864709, 7593198
18. Tnc (Tenascin): listed by CellTalkDB, ConnectomeDB2025, NicheNet v1, OmniPath ligrecextra; inferred from the human pair; stimulation; PMID 26055518, 10747940, 7693733, 9314546
19. Col18a1 (Collagen alpha-1(XVIII) chain): listed by ConnectomeDB2025, LIANA mouse consensus, NicheNet v1; inferred from the human pair; predicted; PMID 12682293
20. Col4a3 (Collagen alpha-3(IV) chain): listed by ConnectomeDB2025, LIANA mouse consensus, OmniPath ligrecextra; inferred from the human pair; PMID 10493512, 14610079, 12842087
21. Comp (Cartilage oligomeric matrix protein): listed by ConnectomeDB2025, NicheNet v1, OmniPath ligrecextra; inferred from the human pair; stimulation; PMID 20033473, 32196115
22. Cxcl12 (Stromal cell-derived factor 1): listed by CellTalkDB, ConnectomeDB2025, LIANA mouse consensus; inferred from the human pair; PMID 29301984
23. Fgb (Fibrinogen beta chain): listed by ConnectomeDB2025, LIANA mouse consensus, OmniPath ligrecextra; PMID 15031111, 2018974, 23551977, 32196115, 26631735
24. Fgf2 (Fibroblast growth factor 2): listed by CellTalkDB, ConnectomeDB2025, LIANA mouse consensus; inferred from the human pair; PMID 28302677
25. Fgg (Fibrinogen gamma chain): listed by ConnectomeDB2025, LIANA mouse consensus, OmniPath ligrecextra; PMID 15031111, 15378069, 18710925, 23551977, 1864844, 24789099, 2018974, 28277676, 10747940, 32196115, 25398877, 26631735
26. Ibsp (Integrin-binding sialoprotein): listed by ConnectomeDB2025, NicheNet v1, OmniPath ligrecextra; inferred from the human pair; stimulation; PMID 9699501, 32196115, 10785511
27. L1cam (Neural cell adhesion molecule L1): listed by CellTalkDB, ConnectomeDB2025, NicheNet v1; inferred from the human pair; predicted; PMID 8636223, 9396761
28. Spp1 (Osteopontin): listed by CellTalkDB, ConnectomeDB2025, NicheNet v1; inferred from the human pair; PMID 31028902, 7532190, 7925641, 16005200, 7592829
29. Tgfb1 (Transforming growth factor beta-1 proprotein): listed by LIANA mouse consensus, NicheNet v1, OmniPath ligrecextra; predicted; PMID 28117447, 25383667, 31955848, 25617764, 12415008, 31792290, 32196115, 27033701, 22278742
30. Vegfa (Vascular endothelial growth factor A, long form): listed by CellTalkDB, LIANA mouse consensus, NicheNet v1; predicted; PMID 23053782
31. Vwf (von Willebrand factor): listed by CellTalkDB, ConnectomeDB2025, NicheNet v1; inferred from the human pair; PMID 29866817, 7505120, 1737795, 18927433
32. Col4a2 (Collagen alpha-2(IV) chain): listed by LIANA mouse consensus, OmniPath ligrecextra; stimulation; PMID 32196115
33. Col4a4 (Collagen alpha-4(IV) chain): listed by LIANA mouse consensus, OmniPath ligrecextra; stimulation; PMID 32196115
34. Dmp1 (Dentin matrix acidic phosphoprotein 1): listed by ConnectomeDB2025, OmniPath ligrecextra; inferred from the human pair; PMID 21642437, 32196115
35. Edil3 (EGF-like repeat and discoidin I-like domain-containing protein 3): listed by ConnectomeDB2025, LIANA mouse consensus; PMID 10196194, 28846069
36. Fgf1 (Fibroblast growth factor 1): listed by ConnectomeDB2025, LIANA mouse consensus; inferred from the human pair; PMID 18441324, 20422052
37. Hmgb1 (High mobility group protein B1): listed by CellTalkDB, ConnectomeDB2025; inferred from the human pair; PMID 20826760
38. Hsp90aa1 (Heat shock protein HSP 90-alpha): listed by LIANA mouse consensus, OmniPath ligrecextra; PMID 32196115
39. Igf1 (Insulin-like growth factor 1): listed by CellTalkDB, ConnectomeDB2025; inferred from the human pair; PMID 28190785, 19578119
40. Lgals3 (Galectin-3): listed by CellTalkDB, ConnectomeDB2025; inferred from the human pair; PMID 28893801
41. Pecam1 (Platelet endothelial cell adhesion molecule): listed by ConnectomeDB2025, NicheNet v1; predicted; PMID 7542249
42. Postn (Periostin): listed by CellTalkDB, ConnectomeDB2025; inferred from the human pair; PMID 12235007
43. Reln (Reelin): listed by CellTalkDB, ConnectomeDB2025; PMID 28943410
44. Tgfb3 (Transforming growth factor beta-3 proprotein): listed by LIANA mouse consensus, NicheNet v1; predicted
45. Tln1 (Talin-1): listed by LIANA mouse consensus, OmniPath ligrecextra; stimulation; PMID 17218263, 19118207, 12606711, 9065427, 16546176, 12535520, 11932255, 10497223, 19843520, 20739287, 18156175, 32196115, 11412103
46. Azgp1 (Zinc-alpha-2-glycoprotein): listed by ConnectomeDB2025; inferred from the human pair; PMID 9813179
47. Ccn3 (CCN family member 3): listed by ConnectomeDB2025; inferred from the human pair; PMID 12695522
48. Cd40lg (CD40 ligand): listed by ConnectomeDB2025; inferred from the human pair; PMID 11875495, 22461623, 31331973, 33571526
49. Ceacam1 (Cell adhesion molecule CEACAM1): listed by NicheNet v1; predicted
50. Cyr61: listed by NicheNet v1
51. D3Z4N2: listed by OmniPath ligrecextra; stimulation; PMID 16005200, 7592829, 7537271, 32196115, 27033701
52. D3Z556: listed by OmniPath ligrecextra; PMID 12682293
53. E9QPU1: listed by OmniPath ligrecextra; stimulation; PMID 30305279, 1737795, 2545728
54. Egfl7 (Epidermal growth factor-like protein 7): listed by ConnectomeDB2025; PMID 29483510
55. F2 (Prothrombin): listed by Yuzwa 2016
56. Fcer2a: listed by ConnectomeDB2025; inferred from the human pair; PMID 22560905
57. Igf2 (Insulin-like growth factor 2): listed by ConnectomeDB2025; inferred from the human pair; PMID 28873464
58. Il1b (Interleukin-1 beta): listed by ConnectomeDB2025; inferred from the human pair; PMID 29030430
59. Itgb1 (Integrin beta-1): listed by NicheNet v1; predicted
60. Lama4 (Laminin subunit alpha-4): listed by ConnectomeDB2025; inferred from the human pair; PMID 12454288
61. Mmp2 (72 kDa type IV collagenase): listed by CellTalkDB; PMID 11134507
62. Nrg1 (Pro-neuregulin-1, membrane-bound isoform): listed by ConnectomeDB2025; inferred from the human pair; PMID 20682778
63. Pla2g2a (Phospholipase A2, membrane associated): listed by ConnectomeDB2025; inferred from the human pair; PMID 18635536, 25398877
64. Plaur (Urokinase plasminogen activator surface receptor): listed by ConnectomeDB2025; inferred from the human pair; PMID 11053440
65. Plxna1 (Plexin-A1): listed by Yuzwa 2016
66. Ptn (Pleiotrophin): listed by ConnectomeDB2025; inferred from the human pair; PMID 19141530
67. Q80YQ1: listed by OmniPath ligrecextra; stimulation; PMID 14963009, 2478219, 9169439
68. Q91YU7: listed by OmniPath ligrecextra; PMID 32196115, 25383667, 31955848
69. Sgpp1 (Sphingosine-1-phosphate phosphatase 1): listed by Yuzwa 2016
70. Thbs2 (Thrombospondin-2): listed by OmniPath ligrecextra; stimulation; PMID 32196115
71. Thy1 (Thy-1 membrane glycoprotein): listed by ConnectomeDB2025; inferred from the human pair; PMID 18346467, 29212879